Overview of PI3K-AKT signaling pathway
The Mechanisms Underlying PTEN Loss in Human Tumors Suggest Potential Therapeutic Opportunities. Hyeyoun Chang, et al. Biomolecules. 2019 Nov;9(11):713. PMC6921025, F1

Overview of PI3K-AKT signaling pathway. Class I PI3Ks are heterodimers composed of a catalytic subunit (p110) and a regulatory subunit (p85 or p101). Once activated by cell surface receptors, PI3Ks phosphorylate PIP2 to PIP3, which activates AKT for cell survival, growth, and proliferation. PTEN is the main negative regulator of the signaling pathway. PTEN-null tumor cells often rely on p110b for PI3K signaling, and the figure above depicts the potential mechanism of p110b activation via CRKL/p130Cas/Src/Rac, which results in their localization in lipid rafts in the absence of PTEN.

Automatic matches of the figure's words to Homo sapiens gene names (unchecked): CDCA2, CRKL, PTEN, MTOR, RICTOR
